PLCB4 (1-phosphatidylinositol 4,5-bisphosphate phosphodiesterase beta-4, Q07722), Bos taurus

Lipid metabolism enzyme curated in SwissLipids (SLP:000000950). Curated reactions: 1.

1. 1,2-diacyl-sn-glycero-3-phospho-1D-myo-inositol + H2O => H+ + 1,2-diacyl-sn-glycerol + D-myo-inositol 1-phosphate (RHEA:43485)